Curated chemical-gene interactions, Comparative Toxicogenomics Database
Organism: Mus musculus

Interactions in context:
- [1-Methyl-3-isobutylxanthine co-treated with butylbenzyl phthalate co-treated with INS protein] affects the abundance of the compound analog (PMID 26820058)

Compound: diphosphoric acid (MeSH C107241)
